BREAKFIELD_ADJUSTED_XXX-MIR156GX2
Arabidopsis thaliana, PlantGSEA

Predicted and Adjusted targets of ath-miR156g-star according to Breakfield et al., Genome Research 2011.

Collection: other

Genes (14):
- AT1G15200 (protein-protein interaction regulator family protein)
- AT1G36990 (C-jun-amino-terminal kinase-interacting protein)
- AT2G24240 (BTB/POZ domain with WD40/YVTN repeat-like protein)
- AT2G33620 (AT hook motif DNA-binding family protein)
- AT2G33730 (P-loop containing nucleoside triphosphate hydrolases superfamily protein)
- AT3G02760 (Class II aaRS and biotin synthetases superfamily protein)
- AT3G04855 (uncharacterized protein)
- AT3G13770 (Pentatricopeptide repeat (PPR) superfamily protein)
- AT5G09630 (LisH/CRA/RING-U-box domains-containing protein)
- AT5G19640 (Major facilitator superfamily protein)
- ATL2 (TOXICOS EN LEVADURA 2)
- CYP82C3 (cytochrome P450, family 82, subfamily C, polypeptide 3)
- MEE62 (Leucine-rich repeat protein kinase family protein)
- NADP-ME4 (NADP-malic enzyme 4)
